RHEA:60956: 17-hydroxy-(9Z)-octadecenoate + UDP-alpha-D-glucose = (9Z)-17-hydroxyoctadec-9-enoate 17-O-beta-D-glucoside + UDP + H(+)

Participants:
- 17-hydroxy-(9Z)-octadecenoate [(9Z)-17-hydroxyoctadec-9-enoate]: CHEBI:144040; formula C18H33O3, charge -1; SMILES CC(O)CCCCCC/C=C\CCCCCCCC(=O)[O-]
- UDP-alpha-D-glucose [UDP-α-D-glucose(2−)]: CHEBI:58885; formula C15H22N2O17P2, charge -2; SMILES O=c1ccn([C@@H]2O[C@H](COP(=O)([O-])OP(=O)([O-])O[C@H]3O[C@H](CO)[C@@H](O)[C@H](O)[C@H]3O)[C@@H](O)[C@H]2O)c(=O)[nH]1
- (9Z)-17-hydroxyoctadec-9-enoate 17-O-beta-D-glucoside [(9Z)-17-hydroxyoctadec-9-enoate 17-O-β-D-glucoside]: CHEBI:144057; formula C24H43O8, charge -1; SMILES CC(CCCCCC/C=C\CCCCCCCC(=O)[O-])O[C@@H]1O[C@H](CO)[C@@H](O)[C@H](O)[C@H]1O
- UDP [UDP(3−)]: CHEBI:58223; formula C9H11N2O12P2, charge -3; SMILES O=c1ccn([C@@H]2O[C@H](COP(=O)([O-])OP(=O)([O-])[O-])[C@@H](O)[C@H]2O)c(=O)[nH]1
- H(+) [hydron]: CHEBI:15378; formula H, charge 1; SMILES [H+]
Reaction SMILES (left to right): CC(O)CCCCCC/C=C\CCCCCCCC(=O)[O-].O=C1C=CN([C@@H]2O[C@H](COP(=O)([O-])OP(=O)([O-])O[C@H]3O[C@H](CO)[C@@H](O)[C@H](O)[C@H]3O)[C@@H](O)[C@H]2O)C(=O)N1>>CC(CCCCCC/C=C\CCCCCCCC(=O)[O-])O[C@@H]1O[C@H](CO)[C@@H](O)[C@H](O)[C@H]1O.O=C1C=CN([C@@H]2O[C@H](COP(=O)([O-])OP(=O)([O-])[O-])[C@@H](O)[C@H]2O)C(=O)N1.[H+]
Status: approved, chemically balanced.

Enzymes curated in Swiss-Prot (1 proteins, 1 organisms):
- Starmerella bombicola (Yeast) (Candida bombicola): ugtA1, UDP-glucosyltransferase A1 (E7CQW6; experimental; PMID:24242247)

Literature: PMID:26298016, PMID:21073653
